Organism: Homo sapiens
Source: Lambert2018, binding domain

Members (6):
1. GRHL1, GRHL2, GRHL3, TFCP2, TFCP2L1, UBP1

Category: Grainyhead